Organism: Escherichia coli K-12

Components:
- yafN (Antitoxin YafN, UniProt Q47156)
- yafO (mRNA interferase toxin YafO, UniProt Q47157)

Evidence: physical interaction evidence used in manual assertion (ECO:0000353); intact:EBI-25759589
References: PMID 22869116

Complex: YafNO toxin-antitoxin complex
Complex Portal accession: CPX-6026
Also called: YafNO complex

Type II toxin-antitoxin (TA) system formed by the toxin (yafO), and the antitoxin (yafN). TA systems act as effectors of dormancy and persistence, with the toxin causing growth arrest by interfering with a vital cellular process, such as transcription, translation or DNA replication, and the cognate antitoxin neutralizing the toxin activity during normal growth conditions. Under conditions of stress the antitoxins are selectively degraded by cellular proteases such as Lon (P0A9M0) and ClpXP (CPX-3176), leaving the toxins to exert their effects which result in growth arrest and cell dormancy. Both the antitoxin and, in most cases, the TA complex bind the TA promoter to repress transcription, with TA complexes repressing transcription more efficiently than the antitoxins alone by increasing the co-operativity of antitoxin binding to operators. The YafNO genes are up-regulated during the SOS DNA damage response.

Gene Ontology: cis-regulatory region sequence-specific DNA binding (GO:0000987); toxin-antitoxin complex (GO:0110001); regulation of transcription, DNA-templated (GO:0006355); regulation of growth (GO:0040008); sequence-specific DNA binding (GO:0043565); SOS response (GO:0009432)